Relations of Homo sapiens RORA in Comparative Toxicogenomics Database, through Pathway Commons (part 2 of 2)
Pathway Commons computed the links between genes from records about chemicals. Many just mean that two genes share a chemical or a treatment in the cited papers.

RORA is in a complex with MAGEB1; MAGEB10; MAGEB3; MAGEB4; MAGEB6; MAGEC1; MAGED2; MAGEE1; MAGEF1; MAGI2; MAGI3; MAL2; MALAT1; MALL; MAMDC2; MAN1A1; MAN1A2; MAN1B1; MAN2A1; MAN2A2; MAOA; MAOB; MAP1B; MAP1LC3A; MAP1LC3B.
RORA is in a complex with MAP1S; MAP2; MAP2K5; MAP2K6; MAP2K7; MAP3K1; MAP3K14; MAP3K15; MAP3K19; MAP3K2; MAP3K4; MAP3K7; MAP3K8; MAP4K1; MAP7; MAP7D1; MAPK10; MAPK14; MAPK8IP2; MAPK8IP3; MAPK9; MAPKAPK2; MAPKAPK5; MAPKBP1; MAPRE2.
RORA is in a complex with MAPRE3; MAPT; MARCHF1; MARCHF4; MARCHF6; MARCHF8; MARCKS; MARCO; MARF1; MARK1; MARK2; MARVELD1; MASP2; MAST2; MAST3; MAST4; MAT2B; MATN1; MATN2; MAZ; MB; MBD3L2; MBD5; MBL2; MBNL2.
RORA is in a complex with MBNL3; MBOAT1; MC2R; MC5R; MCAM; MCC; MCF2; MCF2L; MCFD2; MCHR2; MCL1; MCM10; MCM3; MCM3AP-AS1; MCM8; MCOLN3; MCPH1; MCRS1; MCTP2; MDGA1; MDGA2; MDH1B; MDM4; MDP1; ME3.
RORA is in a complex with MECP2; MED10; MED12; MED16; MED20; MED25; MED27; MED29; MED30; MED6; MED7; MEF2A; MEF2C; MEF2D; MEG3; MEGF8; MEIS2; MEOX1; MEP1A; MEP1B; MERTK; MEST; MET; METAP1; METAP1D.
RORA is in a complex with METTL16; METTL2A; METTL2B; MEX3B; MEX3C; MFAP1; MFAP3; MFN1; MFSD1; MFSD14A; MFSD4A; MGA; MGAT5B; MGP; MGST3; MIA2; MIB2; MICAL2; MICALL1; MICU2; MICU3; MIF; MINK1; MINPP1; MITF.
RORA is in a complex with MKKS; MKLN1; MKNK1; MKRN3; MKS1; MLH1; MLH3; MLN; MLPH; MLXIP; MLXIPL; MMACHC; MMD2; MME; MMP1; MMP10; MMP12; MMP13; MMP14; MMP2; MMP3; MMP8; MMRN1; MMUT; MNAT1.
RORA is in a complex with MND1; MNS1; MOAP1; MOB4; MOBP; MOCS1; MOGAT2; MON1B; MON2; MORC1; MORN2; MORN3; MOV10; MOXD1; MPC1; MPDZ; MPEG1; MPHOSPH6; MPL; MPO; MPP2; MPP4; MPP7; MPPED2; MPZL1.
RORA is in a complex with MPZL2; MR1; MRAP; MRC1; MRE11; MREG; MRGPRE; MRGPRX2; MRM1; MRM2; MRPL1; MRPL13; MRPL14; MRPL2; MRPL21; MRPL22; MRPL23; MRPL27; MRPL33; MRPL36; MRPL41; MRPL42; MRPL43; MRPL45; MRPL46.
RORA is in a complex with MRPL47; MRPL49; MRPL55; MRPS11; MRPS16; MRPS18C; MRPS21; MRPS22; MRPS23; MRPS24; MRPS27; MRPS30; MRPS33; MRPS5; MRPS6; MRRF; MRTFA; MS4A14; MS4A2; MS4A6E; MS4A7; MSC; MSGN1; MSH4; MSH5.
RORA is in a complex with MSI2; MSL2; MSL3; MSMB; MSMO1; MSN; MSRB2; MST1; MSTO1; MSX2; MT1B; MT1F; MT1X; MT2A; MTA3; MTAP; MTARC1; MTARC2; MTBP; MTCH1; MTCH2; MTF2; MTFR2; MTG2; MTHFD2L.
RORA is in a complex with MTHFSD; MTIF3; MTMR1; MTMR12; MTMR7; MTMR8; MTNR1B; MTR; MTRR; MTSS1; MTURN; MTUS1; MTX1; MTX2; MTX3; MUC15; MUC16; MUCL1; MUCL3; MUS81; MVK; MX1; MX2; MXD4; MXI1.
RORA is in a complex with MXRA5; MXRA7; MYBPC3; MYBPHL; MYC; MYCBPAP; MYCN; MYF5; MYF6; MYH1; MYH11; MYH13; MYH14; MYH15; MYH2; MYH3; MYH4; MYH7; MYH8; MYH9; MYL1; MYL4; MYL5; MYLIP; MYLK.
RORA is in a complex with MYLK2; MYNN; MYO10; MYO18B; MYO19; MYO1B; MYO1D; MYO1H; MYO3B; MYO5A; MYO5B; MYO5C; MYO7A; MYO7B; MYO9A; MYOC; MYOG; MYOM3; MYOT; MYOZ1; MYOZ2; MYOZ3; MYRIP; MYSM1; MYT1.
RORA is in a complex with N4BP1; NAA15; NAA16; NAA20; NAA50; NAALAD2; NAB1; NABP1; NACA2; NACC1; NAE1; NAGA; NAGPA; NAIP; NALCN; NALF2; NAMPT; NANOGP1; NANS; NAP1L2; NAPA; NAPG; NARS2; NAT1; NAT8.
RORA is in a complex with NAT8B; NAT9; NAV1; NAV2; NAV3; NBAS; NBEA; NBN; NBPF11; NBPF4; NBPF5P; NBR2; NCALD; NCAM2; NCAPD3; NCAPG; NCBP3; NCDN; NCEH1; NCF2; NCF4; NCK2; NCKAP1L; NCKAP5; NCOA3.
RORA is in a complex with NCOA6; NCOA7; NCOR1; NCOR2; NCSTN; NDC1; NDEL1; NDN; NDRG1; NDRG2; NDRG4; NDST1; NDST4; NDUFA12; NDUFA2; NDUFA4; NDUFA5; NDUFA8; NDUFA9; NDUFAB1; NDUFB1; NDUFB2; NDUFB9; NDUFC1; NDUFS2.
RORA is in a complex with NDUFS3; NDUFS6; NDUFV1; NEB; NECAB1; NECAB3; NECAP1; NECAP2; NECTIN1; NECTIN4; NEDD4L; NEDD8; NEFH; NEGR1; NEIL1; NEIL2; NEK11; NEK4; NELFCD; NELFE; NELL1; NENF; NETO2; NEU2; NEURL1.
RORA is in a complex with NEUROD1; NEUROD2; NF1; NFASC; NFATC2; NFIA; NFIB; NFIC; NFIL3; NFKBIA; NFKBID; NFKBIE; NFRKB; NFYA; NFYC; NGB; NGEF; NGF; NGLY1; NGRN; NHEJ1; NHERF4; NHLH2; NHLRC1; NIN.
RORA is in a complex with NIPAL1; NIPAL4; NIPSNAP1; NISCH; NIT1; NKAIN1; NKX2-3; NKX2-5; NLE1; NLGN1; NLGN3; NLGN4X; NLK; NLRC4; NLRP1; NLRP10; NLRP11; NLRP14; NLRP3; NLRP4; NLRP5; NLRP7; NLRP8; NLRP9; NMB.
RORA is in a complex with NMBR; NME9; NMNAT2; NMNAT3; NMT1; NMUR1; NMUR2; NOC2L; NOL11; NOL7; NOL8; NOM1; NOMO1; NOMO2; NOS1; NOS1AP; NOS2; NOSIP; NOSTRIN; NOTO; NOX3; NOX5; NPAS2; NPAS3; NPAT.
RORA is in a complex with NPB; NPC1L1; NPC2; NPFF; NPFFR2; NPHP1; NPHP3; NPHP4; NPHS1; NPHS2; NPL; NPLOC4; NPM2; NPM3; NPNT; NPPA; NPSR1-AS1; NPTN; NPTXR; NPY2R; NPY4R; NPY5R; NQO2; NR0B1; NR1H4.
RORA is in a complex with NR1I3; NR2F1; NR3C1; NR4A2; NR4A3; NRAP; NRCAM; NRG1; NRIP2; NRIP3; NRL; NRN1; NRP1; NRP2; NRSN1; NRXN1; NRXN2; NRXN3; NSD1; NSD2; NSF; NSMCE1; NSUN2; NSUN5P1; NSUN5P2.
RORA is in a complex with NSUN6; NT5C1A; NT5DC2; NTF3; NTM; NTN1; NTNG1; NTRK1; NTRK2; NTS; NTSR1; NUAK2; NUB1; NUBP1; NUDT10; NUDT11; NUDT19; NUDT2; NUDT9; NUDT9P1; NUF2; NUFIP1; NUGGC; NUMA1; NUP107.
RORA is in a complex with NUP188; NUP205; NUP210L; NUP54; NUP93; NUTF2; NUTM2F; NXF1; NXF2; NXF4; NXPE1; NXPE2; NXPH1; NXPH2; NXPH3; NXT2; NYX; OAF; OAS2; OAT; OCRL; ODAD2; ODAD4; ODAM; ODC1.
RORA is in a complex with ODF1; ODF2; OFCC1; OGA; OGFRL1; OGG1; OGN; OGT; OIT3; OLAH; OLFM1; OLFM4; OLFML2B; OLIG1; OMA1; OMD; OMG; OMP; ONECUT2; OOSP2; OPA1; OPN3; OPN4; OPN5; OPRD1.
RORA is in a complex with OPRK1; OPRM1; OPTC; OR10A3; OR10A5; OR10A6; OR10A7; OR10AD1; OR10G2; OR10G4; OR10H1; OR10H3; OR10H4; OR10H5; OR10J1; OR10J3; OR10J5; OR10K1; OR10P1; OR10S1; OR10V1; OR10X1; OR10Z1; OR11A1; OR11G2.
RORA is in a complex with OR11H1; OR11H12; OR11H4; OR11H6; OR11L1; OR12D2; OR12D3; OR13A1; OR13C3; OR13C4; OR13C5; OR13C8; OR13C9; OR13D1; OR13G1; OR13H1; OR14A16; OR14C36; OR1A2; OR1B1; OR1E1; OR1E2; OR1F1; OR1G1; OR1J2.
RORA is in a complex with OR1J4; OR1K1; OR1L1; OR1L3; OR1Q1; OR1S1; OR1S2; OR2A14; OR2A2; OR2A4; OR2A5; OR2A9P; OR2AE1; OR2AG1; OR2AG2; OR2AK2; OR2C3; OR2G2; OR2J2; OR2L3; OR2M2; OR2M4; OR2T1; OR2T11; OR2T29.
RORA is in a complex with OR2T5; OR2V2; OR2W5P; OR2Y1; OR3A1; OR3A4P; OR4A15; OR4A16; OR4A47; OR4A5; OR4B1; OR4C12; OR4C13; OR4C16; OR4C3; OR4D10; OR4D5; OR4D6; OR4F15; OR4F5; OR4F6; OR4K15; OR4K17; OR4K5; OR4L1.
RORA is in a complex with OR4M1; OR4M2; OR4N2; OR4N4; OR4N5; OR4Q3; OR4X1; OR4X2; OR51A2; OR51B2; OR51B5; OR51B6; OR51E1; OR51E2; OR51F1; OR51F2; OR51G1; OR51G2; OR51I2; OR51Q1; OR51S1; OR51T1; OR51V1; OR52A1; OR52A4P.
RORA is in a complex with OR52A5; OR52B2; OR52B4; OR52B6; OR52D1; OR52E5; OR52E6; OR52H1; OR52J3; OR52K1; OR52K2; OR52M1; OR52N1; OR52N4; OR52N5; OR56A1; OR56A3; OR56A4; OR56B1; OR5A1; OR5AN1; OR5AP2; OR5AS1; OR5B12; OR5B17.
RORA is in a complex with OR5B2; OR5B21; OR5B3; OR5D18; OR5J2; OR5K2; OR5K3; OR5K4; OR5L1; OR5M1; OR5M11; OR5M8; OR5P2; OR5P3; OR5T3; OR6A2; OR6B1; OR6B3; OR6C4; OR6C68; OR6F1; OR6K2; OR6K3; OR6K6; OR6M1.
RORA is in a complex with OR6N1; OR6Q1; OR6X1; OR6Y1; OR7A10; OR7A17; OR7C1; OR7D2; OR7G3; OR8B12; OR8B2; OR8B3; OR8B4; OR8B8; OR8D2; OR8G1; OR8G2P; OR8G5; OR8H2; OR8H3; OR8I2; OR8K1; OR9A2; OR9G1; OR9G9.
RORA is in a complex with OR9I1; OR9Q1; ORC2; ORC3; ORC6; ORM1; ORM2; OSBP; OSBPL10; OSBPL1A; OSBPL6; OSBPL7; OSBPL9; OSCAR; OSGIN1; OSR1; OSTC; OTOA; OTOG; OTP; OTUB2; OTUD4; OTUD5; OTUD7A; OTULIN.
RORA is in a complex with OVCA2; OVGP1; OVOL2; OXCT1; OXCT2; OXCT2P1; OXGR1; OXNAD1; OXR1; OXSM; OXTR; P2RX1; P2RY10; P2RY12; P2RY4; P2RY6; P4HA2; PA2G4; PABPC1; PABPC1P2; PABPC3; PABPC5; PABPN1; PACSIN3; PADI6.
RORA is in a complex with PAF1; PAG1; PAGE3; PAGE5; PAK1IP1; PAK2; PAK3; PALLD; PALM2AKAP2; PALMD; PALS2; PAN2; PANX1; PAPLN; PAPOLB; PAPPA; PAPPA2; PAQR6; PARD6B; PARD6G; PARG; PARK7; PARL; PARP15; PARP3.
RORA is in a complex with PARP4; PARP6; PARP9; PARS2; PARVA; PARVB; PATE1; PATZ1; PAX1; PAX3; PAX4; PAX8; PAX9; PAXIP1; PBOV1; PBX3; PC; PCBP1; PCBP3; PCCB; PCDH11Y; PCDH12; PCDH18; PCDH19; PCDH20.
RORA is in a complex with PCDH7; PCDH9; PCDHA11; PCDHA8; PCDHA9; PCDHAC1; PCDHAC2; PCDHB1; PCDHB13; PCDHB15; PCDHB16; PCDHB18P; PCDHB3; PCDHB4; PCDHB5; PCDHB6; PCDHB9; PCDHGA10; PCDHGA11; PCDHGA2; PCDHGA4; PCDHGA5; PCDHGA6; PCDHGB1; PCDHGB3.
RORA is in a complex with PCDHGB6; PCDHGB7; PCGF2; PCGF5; PCID2; PCK1; PCLO; PCMTD1; PCMTD2; PCNT; PCNX1; PCNX2; PCNX3; PCOLCE2; PCSK1; PCSK1N; PCSK2; PCSK9; PCTP; PCYT1B; PDAP1; PDCD11; PDCD5; PDCD6; PDE10A.
RORA is in a complex with PDE11A; PDE1A; PDE1B; PDE1C; PDE2A; PDE3A; PDE4A; PDE4B; PDE4C; PDE4D; PDE4DIP; PDE6B; PDE6C; PDE6D; PDE7A; PDE8A; PDE9A; PDGFC; PDGFD; PDHA2; PDIA4; PDIA6; PDILT; PDK1; PDK3.
RORA is in a complex with PDK4; PDLIM3; PDLIM5; PDP1; PDP2; PDPK1; PDSS2; PDXP; PDYN; PDZK1IP1; PDZRN3; PDZRN4; PEBP1; PEBP4; PECAM1; PECR; PEDS1; PEDS1-UBE2V1; PEF1; PEG3; PELI1; PELP1; PEPD; PER2; PER3.
RORA is in a complex with PERP; PES1; PEX1; PEX13; PEX14; PEX19; PEX3; PEX6; PF4; PF4V1; PFAS; PFDN1; PFDN6; PFKFB1; PFKM; PGAM1; PGAM5; PGAP1; PGBD3; PGBD4; PGBD5; PGF; PGGT1B; PGLYRP3; PGLYRP4.
RORA is in a complex with PGM1; PGM2; PGM2L1; PGM3; PGRMC1; PGRMC2; PGS1; PHACTR1; PHACTR2; PHACTR3; PHC1; PHC2; PHETA1; PHETA2; PHEX; PHF11; PHF14; PHF19; PHF20; PHF20L1; PHF7; PHF8; PHGDH; PHIP; PHKB.
RORA is in a complex with PHKG2; PHLDB1; PHLDB2; PHLPP1; PHLPP2; PHOX2B; PHTF2; PI15; PI16; PI3; PI4K2A; PI4K2B; PI4KA; PIAS2; PICALM; PICK1; PIEZO2; PIGA; PIGC; PIGG; PIGK; PIGM; PIGO; PIGS; PIGX.
RORA is in a complex with PIGY; PIH1D1; PIK3AP1; PIK3C2B; PIK3C2G; PIK3CA; PIK3CG; PIK3R1; PIK3R3; PIK3R5; PIM1; PIM2; PIN1; PINX1; PIP4K2C; PIP4P2; PIP5K1B; PIPSL; PIR; PITPNA; PITPNM1; PITPNM2; PIWIL3; PJA1; PKD1L1.
RORA is in a complex with PKD1L2; PKD2; PKD2L1; PKHD1; PKHD1L1; PKIA; PKIB; PKM; PKNOX2; PKP1; PKP4; PLA1A; PLA2G12B; PLA2G2A; PLA2G2E; PLA2G2F; PLA2G5; PLA2G7; PLA2R1; PLAA; PLAAT4; PLAAT5; PLAC8L1; PLAGL1; PLAGL2.
RORA is in a complex with PLAT; PLCB2; PLCE1; PLCL1; PLCL2; PLCZ1; PLD1; PLD3; PLD5; PLEK; PLEKHA6; PLEKHA7; PLEKHA8; PLEKHA8P1; PLEKHB2; PLEKHG1; PLEKHG2; PLEKHG3; PLEKHG5; PLEKHH1; PLEKHM2; PLEKHO1; PLK1; PLK3; PLOD2.
RORA is in a complex with PLPBP; PLPP4; PLPP5; PLPP6; PLPPR5; PLS1; PLS3; PLSCR5; PLVAP; PLXNA2; PLXNA4; PLXNB1; PLXND1; PMAIP1; PMCHL1; PMCHL2; PMPCA; PMPCB; PMS2P3; PMVK; PNKD; PNKP; PNLIP; PNMA1; PNMA2.
RORA is in a complex with PNN; PNOC; PNPLA4; PNPLA8; PNPO; PNRC1; PNRC2; POC1B; POF1B; POFUT2; POGLUT2; POGLUT3; POGZ; POLE; POLE3; POLN; POLQ; POLR1A; POLR1F; POLR1G; POLR1H; POLR2D; POLR3A; POLR3B; POLR3F.
RORA is in a complex with POLR3GL; POM121; POMC; POMT1; POMZP3; POPDC3; PORCN; POU1F1; POU2AF1; POU2F3; POU3F4; POU4F1; POU4F2; POU4F3; POU6F1; PPA2; PPAN; PPARD; PPARGC1A; PPBP; PPCDC; PPEF2; PPFIA3; PPFIBP1; PPFIBP2.
RORA is in a complex with PPHLN1; PPIH; PPIL1; PPIL6; PPIP5K1; PPM1A; PPM1B; PPM1E; PPM1F; PPM1K; PPM1L; PPME1; PPOX; PPP1R12B; PPP1R12C; PPP1R13L; PPP1R14C; PPP1R2; PPP1R2C; PPP1R2P1; PPP1R3C; PPP1R9B; PPP2R1B; PPP2R2B; PPP2R2C.
RORA is in a complex with PPP2R2D; PPP2R3A; PPP2R3B; PPP2R5C; PPP3CC; PPP3R1; PPP4R1L; PPP5C; PPP6R1; PPP6R2; PPP6R3; PPWD1; PQBP1; PRAM1; PRAME; PRAMEF1; PRAMEF10; PRAMEF2; PRAMEF8; PRAP1; PRB3; PRB4; PRC1; PRDM1; PRDM10.
RORA is in a complex with PRDM11; PRDM13; PRDM15; PRDM2; PRDM6; PRDM8; PRDM9; PRDX6; PRELID1; PRELP; PREP; PREPL; PREX2; PRF1; PRG2; PRG4; PRH1; PRH2; PRICKLE1; PRKACA; PRKACB; PRKACG; PRKAG1; PRKAG2; PRKAG3.
RORA is in a complex with PRKAR1B; PRKAR2B; PRKCA; PRKCE; PRKCH; PRKCQ; PRKCZ; PRKG2; PRKN; PRLH; PRLHR; PRLR; PRMT1; PRMT2; PRMT5; PRMT8; PRND; PRNP; PRNT; PROCR; PRODH2; PROK1; PROK2; PROKR2; PROM2.
RORA is in a complex with PRP4K; PRPF19; PRPF31; PRPF4; PRPH2; PRPS1L1; PRR11; PRR15L; PRR5; PRRC2A; PRRG2; PRRG3; PRRG4; PRRT3; PRRX1; PRSS3; PRSS35; PRSS45P; PRSS54; PRTFDC1; PRTG; PRY; PRY2; PSCA; PSD3.
RORA is in a complex with PSD4; PSEN1; PSENEN; PSMA2; PSMA6; PSMB2; PSMB8; PSMC5; PSMD12; PSMD13; PSMD3; PSMD7; PSMD8; PSME2; PSME3; PSME3IP1; PSMF1; PSMG1; PSORS1C1; PSRC1; PSTPIP1; PSTPIP2; PTAFR; PTBP1; PTCH1.
RORA is in a complex with PTCH2; PTCHD1; PTCHD3; PTGDR; PTGDR2; PTGER1; PTGIS; PTGR2; PTGR3; PTH; PTH2R; PTHLH; PTK2; PTK2B; PTMA; PTPDC1; PTPN14; PTPN18; PTPN2; PTPN20; PTPN21; PTPN3; PTPN4; PTPN5; PTPN6.
RORA is in a complex with PTPN9; PTPRA; PTPRB; PTPRC; PTPRD; PTPRE; PTPRF; PTPRK; PTPRM; PTPRS; PTPRZ1; PTRH2; PTS; PTTG1; PTTG1IP; PTTG2; PUF60; PUS3; PVALB; PWP2; PWWP2A; PWWP3A; PWWP3B; PXDN; PXMP4.
RORA is in a complex with PXYLP1; PYCR2; PYCR3; PYGB; PYHIN1; PYM1; QDPR; QRFP; QRICH2; QRSL1; QSOX1; QTRT2; RAB11FIP1; RAB11FIP3; RAB11FIP4; RAB11FIP5; RAB17; RAB18; RAB19; RAB20; RAB22A; RAB25; RAB2B; RAB33B; RAB35.
RORA is in a complex with RAB37; RAB38; RAB3B; RAB40A; RAB40C; RAB41; RAB42; RAB43; RAB4A; RAB4B; RAB8B; RAB9A; RAB9B; RABAC1; RABEPK; RABGAP1L; RABIF; RABL2A; RABL2B; RABL3; RAC2; RACGAP1; RAD1; RAD23B; RAD51B.
RORA is in a complex with RAD51C; RAD54B; RAD54L2; RAE1; RAET1E; RAET1L; RAG1; RAI1; RAI14; RAI2; RALA; RALBP1; RALY; RAMAC; RAMP1; RANBP10; RANBP17; RANBP3; RANBP9; RANGRF; RAP1A; RAP1GDS1; RAP2A; RAP2C; RAPGEF3.
RORA is in a complex with RAPGEF4; RAPGEF5; RAPGEFL1; RARA; RARB; RARRES2; RASA2; RASD2; RASGEF1B; RASGEF1C; RASGRF1; RASGRF2; RASGRP3; RASGRP4; RASIP1; RASL11A; RASL12; RASSF1; RASSF2; RASSF3; RASSF4; RASSF5; RASSF6; RB1; RBBP5.
RORA is in a complex with RBBP6; RBFOX1; RBFOX2; RBKS; RBL1; RBL2; RBM10; RBM12B; RBM14; RBM15B; RBM18; RBM20; RBM23; RBM28; RBM33; RBM34; RBM4; RBM4B; RBM7; RBM8A; RBMS1; RBMS3; RBMX2; RBP5; RBPJ.
RORA is in a complex with RBPJL; RCAN1; RCAN2; RCAN3; RCBTB2; RCC1; RCE1; RCHY1; RCN1; RCN2; RDH11; RDH12; RDH14; REC8; RECQL4; REEP2; REEP5; REG1B; REG3A; REG4; RELA; RELN; REM1; REN; RER1.
RORA is in a complex with RERG; REST; RETNLB; RFC2; RFC4; RFFL; RFPL2; RFTN1; RFWD3; RFX4; RFX7; RFXAP; RGCC; RGL1; RGL3; RGL4; RGMA; RGMB; RGPD5; RGR; RGS1; RGS12; RGS13; RGS16; RGS2.
RORA is in a complex with RGS3; RGS4; RGS7; RGS7BP; RGS9; RGS9BP; RGSL1; RHBDD1; RHBDD2; RHBDL3; RHCE; RHCG; RHD; RHOBTB3; RHOH; RHOJ; RHOV; RHOXF1; RIBC1; RIC3; RIC8B; RIMBP2; RIMKLA; RIMKLB; RIMS1.
RORA is in a complex with RIMS3; RIMS4; RIN3; RIOK1; RIOX2; RIPK3; RIPPLY3; RIT2; RMDN2; RMDN3; RMND5B; RNASE1; RNASE10; RNASE11; RNASE2; RNASE4; RNASE6; RNASE7; RNASE9; RNASEH2A; RNASEL; RND3; RNF10; RNF103; RNF111.
RORA is in a complex with RNF113B; RNF123; RNF125; RNF133; RNF139; RNF14; RNF150; RNF168; RNF17; RNF175; RNF180; RNF183; RNF185; RNF186; RNF19A; RNF19B; RNF2; RNF216; RNF24; RNF25; RNF26; RNF31; RNF32; RNF39; RNF40.
RORA is in a complex with RNF43; RNF5; RNF7; RNMT; RNPC3; RNPEPL1; ROBO2; ROBO3; ROCK1; ROM1; ROPN1L; ROR1; ROR2; RP1; RP1L1; RP2; RPA3; RPAP1; RPF2; RPIA; RPL10; RPL10A; RPL11; RPL12; RPL19.
RORA is in a complex with RPL27A; RPL28; RPL31; RPL35A; RPL36A; RPL4; RPL41; RPL7A; RPL9; RPP21; RPS14; RPS20; RPS25; RPS27A; RPS3A; RPS4X; RPS6KA2; RPS6KL1; RPS9; RPTN; RRAGB; RRAGC; RRAGD; RRBP1; RRP1.
RORA is in a complex with RRP15; RRP7A; RRP9; RS1; RSBN1; RSC1A1; RSPH1; RSPH3; RSPH4A; RSPO1; RSU1; RTBDN; RTCB; RTEL1; RTF1; RTKN2; RTL4; RTL5; RTN1; RTN2; RTN4; RTN4IP1; RTP2; RTP3; RTP4.
RORA is in a complex with RTTN; RUFY1; RUNDC3B; RUNX1; RUNX1T1; RUNX2; RUSC1; RUVBL2; RXFP2; RXFP3; RXRB; RXRG; RXYLT1; RYR1; RYR2; RYR3; S100A1; S100A10; S100A11; S100A12; S100A13; S100A2; S100A5; S100A6; S100A7.
RORA is in a complex with S100A7A; S100A8; S100A9; S100B; S100G; S100PBP; SAA1; SACS; SAFB2; SALL4; SAMD1; SAMD10; SAMD14; SAMD3; SAMD7; SAMD9L; SAMM50; SAMSN1; SAP130; SAP30BP; SAP30L; SARM1; SARS1; SASH1; SASS6.
RORA is in a complex with SAT2; SATB1; SATB2; SBDS; SBSPON; SCAF1; SCAMP1; SCAMP5; SCAPER; SCARB2; SCD; SCEL; SCFD2; SCG3; SCGB1A1; SCHIP1; SCIN; SCML1; SCN10A; SCN1B; SCN2A; SCN3B; SCN4A; SCN4B; SCN7A.
RORA is in a complex with SCN8A; SCNM1; SCNN1B; SCNN1G; SCO1; SCOC; SCRIB; SCRT2; SCTR; SCUBE2; SCUBE3; SCYL3; SDAD1; SDCBP2; SDHD; SDK1; SDR9C7; SEC14L4; SEC14L5; SEC16B; SEC31A; SEC31B; SEC61A1; SELE; SELENOF.
RORA is in a complex with SELENOI; SELENON; SELL; SELP; SEMA3C; SEMA3E; SEMA3F; SEMA4B; SEMA4C; SEMA4D; SEMA4F; SEMA4G; SEMA5A; SEMA5B; SEMA6A; SEMA6D; SENP3; SENP8; SEPHS2; SEPTIN11; SEPTIN7; SEPTIN9; SERAC1; SERBP1; SERF1A.
RORA is in a complex with SERF1B; SERGEF; SERINC1; SERINC4; SERPINA1; SERPINA13P; SERPINA3; SERPINA9; SERPINB11; SERPINB12; SERPINB13; SERPINB4; SERPINB5; SERPINB7; SERPINB8; SERPIND1; SERPINF1; SERPINF2; SERPING1; SERTAD1; SERTAD2; SERTAD3; SESN1; SESTD1; SETD2.
RORA is in a complex with SETD4; SETDB2; SETMAR; SETX; SF3B1; SF3B4; SF3B5; SF3B6; SFMBT1; SFRP1; SFRP2; SFT2D3; SFTA2; SFTPA1; SFTPA2; SFTPB; SFTPD; SFXN1; SFXN5; SGIP1; SGK1; SGK2; SGK3; SGMS1; SGO1.
RORA is in a complex with SGPP2; SGSM1; SGSM3; SH2D1B; SH2D2A; SH2D3A; SH2D3C; SH2D4A; SH3BGRL2; SH3BP1; SH3BP4; SH3BP5L; SH3GL2; SH3KBP1; SH3PXD2A; SH3PXD2B; SH3YL1; SHANK2; SHB; SHC4; SHCBP1; SHE; SHF; SHKBP1; SHOC2.
RORA is in a complex with SHPK; SHPRH; SHQ1; SHROOM1; SHROOM2; SIAE; SIAH1; SIAH2; SIDT1; SIGLEC7; SIM1; SIN3A; SIN3B; SINHCAF; SIPA1L2; SIPA1L3; SIRPA; SIRPD; SIRPG; SIRT4; SIRT5; SIRT7; SIVA1; SIX4; SIX5.
RORA is in a complex with SKA2; SKAP1; SKIL; SKOR1; SKP1; SKP2; SLA; SLAMF1; SLAMF6; SLAMF9; SLC10A1; SLC10A3; SLC10A6; SLC12A1; SLC12A2; SLC12A6; SLC12A8; SLC13A1; SLC13A2; SLC13A3; SLC14A2; SLC16A10; SLC16A12; SLC16A13; SLC16A14.
RORA is in a complex with SLC16A2; SLC16A3; SLC16A4; SLC16A5; SLC16A6; SLC17A1; SLC17A2; SLC17A3; SLC17A4; SLC18A1; SLC18A2; SLC18A3; SLC19A3; SLC1A2; SLC1A3; SLC1A6; SLC1A7; SLC20A1; SLC22A1; SLC22A11; SLC22A12; SLC22A13; SLC22A16; SLC22A17; SLC22A18.
RORA is in a complex with SLC22A2; SLC22A3; SLC22A4; SLC22A5; SLC22A8; SLC23A2; SLC23A3; SLC24A2; SLC24A4; SLC24A5; SLC25A1; SLC25A24; SLC25A25; SLC25A28; SLC25A29; SLC25A33; SLC25A4; SLC25A51; SLC26A10P; SLC26A2; SLC26A3; SLC26A5; SLC26A7; SLC26A8; SLC26A9.
RORA is in a complex with SLC27A2; SLC27A5; SLC27A6; SLC28A1; SLC28A3; SLC29A1; SLC29A3; SLC2A13; SLC2A2; SLC2A9; SLC30A1; SLC30A3; SLC30A7; SLC30A8; SLC31A2; SLC35A2; SLC35A3; SLC35A4; SLC35B1; SLC35B2; SLC35B3; SLC35B4; SLC35C2; SLC35D1; SLC35G1.
RORA is in a complex with SLC36A1; SLC36A3; SLC37A1; SLC37A2; SLC37A4; SLC38A1; SLC38A2; SLC38A4; SLC39A10; SLC39A12; SLC39A2; SLC39A3; SLC39A6; SLC39A7; SLC3A1; SLC40A1; SLC44A4; SLC44A5; SLC45A2; SLC45A4; SLC4A1; SLC4A10; SLC4A3; SLC4A4; SLC4A5.
RORA is in a complex with SLC51B; SLC5A10; SLC5A11; SLC5A2; SLC5A6; SLC5A8; SLC5A9; SLC66A1; SLC6A1; SLC6A16; SLC6A17; SLC6A2; SLC6A3; SLC6A4; SLC6A7; SLC6A8; SLC7A1; SLC7A14; SLC7A2; SLC7A3; SLC7A7; SLC7A8; SLC8A1; SLC8A2; SLC8A3.
RORA is in a complex with SLC8B1; SLC9A1; SLC9A4; SLC9A6; SLC9A9; SLC9C2; SLCO1B3; SLCO1B7; SLCO1C1; SLCO2B1; SLCO3A1; SLCO5A1; SLF1; SLFN5; SLFNL1; SLIT3; SLITRK1; SLITRK2; SLU7; SMAD1; SMAD2; SMAD3; SMAD4; SMAD5; SMAD6.
RORA is in a complex with SMAD9; SMAP1; SMARCA2; SMARCAL1; SMARCC2; SMARCD2; SMARCE1; SMC1A; SMC1B; SMC4; SMCHD1; SMCP; SMG6; SMG7; SMO; SMOC1; SMOC2; SMPDL3A; SMPDL3B; SMPX; SMR3A; SMS; SMYD1; SMYD2; SMYD4.
RORA is in a complex with SMYD5; SNAI2; SNAP23; SNAP25; SNAP29; SNAP91; SNAPC1; SNAPIN; SNCA; SNCAIP; SND1-IT1; SNED1; SNIP1; SNRK; SNRNP40; SNRPB; SNRPB2; SNRPC; SNRPD3; SNRPN; SNTB1; SNTG1; SNU13; SNURF; SNX1.
RORA is in a complex with SNX11; SNX13; SNX2; SNX22; SNX25; SNX27; SNX33; SNX4; SNX7; SNX9; SOAT2; SOCS1; SOCS4; SOD3; SOHLH2; SORBS1; SORBS2; SORBS3; SORCS2; SORL1; SOS1; SOSTDC1; SOX11; SOX13; SOX14.
RORA is in a complex with SOX17; SOX2; SOX7; SOX9; SP100; SP2; SP3; SP5; SP8; SPA17; SPAG16; SPAG7; SPAG8; SPAG9; SPANXN1; SPANXN5; SPARC; SPARCL1; SPATA19; SPATA20; SPATA9; SPATS2L; SPCS3; SPDEF; SPEN.
RORA is in a complex with SPIC; SPICE1; SPIN1; SPINK14; SPINK6; SPINK7; SPINK9; SPIRE1; SPMAP2; SPMIP8; SPOCK3; SPON1; SPP1; SPP2; SPPL2A; SPPL3; SPRED1; SPRED2; SPRN; SPRR1B; SPRR2E; SPRR2G; SPRR3; SPRY1; SPRY2.
RORA is in a complex with SPRY3; SPSB4; SPTAN1; SPTB; SPTBN1; SPTBN2; SPTBN4; SPTY2D1; SQLE; SRC; SRCAP; SRCIN1; SREBF2; SREK1; SRGAP1; SRGAP2; SRGAP3; SRI; SRP14; SRP19; SRP68; SRP9; SRPK1; SRPRA; SRPRB.
RORA is in a complex with SRPX; SRR; SRRD; SRSF1; SRSF10; SRSF5; SRSF9; SSBP1; SSBP2; SSBP3; SSH1; SST; SSTR1; SSTR2; SSTR4; ST13; ST14; ST3GAL3; ST3GAL5; ST6GAL1; ST6GALNAC2; ST6GALNAC5; ST7; ST8SIA2; ST8SIA3.
RORA is in a complex with STAC; STAG1; STAG3; STAM2; STAMBP; STAMBPL1; STAP1; STARD10; STARD13; STARD3NL; STARD4; STARD5; STAT3; STAT5B; STAT6; STATH; STBD1; STC1; STC2; STEAP3; STEAP4; STIMATE; STIP1; STK10; STK16.
RORA is in a complex with STK19; STK24; STK32C; STK33; STK36; STK38; STK39; STK40; STMN3; STN1; STOML2; STOML3; STON1; STON2; STOX2; STRA6; STRADB; STRBP; STRC; STRIP1; STRIP2; STRN; STT3A; STT3B; STX11.
RORA is in a complex with STX16; STX5; STX6; STXBP1; STXBP5; STYK1; SUB1; SUDS3; SULF1; SULF2; SULT2B1; SULT4A1; SUMF1; SUMO2; SUN3; SUPT3H; SURF4; SUSD5; SUV39H1; SV2B; SVBP; SVEP1; SVIL; SVOP; SYCE1.
RORA is in a complex with SYCP1; SYN1; SYN2; SYNCRIP; SYNE1; SYNE2; SYNGR1; SYNGR4; SYNJ2; SYNJ2BP; SYNM; SYNPO; SYNPO2; SYNPO2L; SYNRG; SYP; SYPL2; SYT1; SYT10; SYT13; SYT14; SYT16; SYT17; SYT2; SYT5.
RORA is in a complex with SYT6; SYT9; SYTL2; SYTL4; SYTL5; SYVN1; TAAR2; TAAR5; TAAR6; TAAR8; TAAR9; TAB1; TAB2; TAB3; TAC1; TAC3; TACC2; TACR1; TACR2; TACR3; TAF1; TAF10; TAF11; TAF13; TAF1A.
RORA is in a complex with TAF1D; TAF1L; TAF2; TAF6; TAF7L; TAF8; TAFA1; TAFA2; TAFA4; TAFA5; TAGLN; TAGLN2; TAL1; TAL2; TANK; TAP1; TAP2; TAPBP; TARBP1; TAS1R2; TAS2R1; TAS2R13; TAS2R16; TAS2R19; TAS2R20.
RORA is in a complex with TAS2R3; TAS2R38; TAS2R39; TAS2R4; TAS2R40; TAS2R46; TAS2R60; TAS2R8; TAS2R9; TAT; TAX1BP1; TAX1BP3; TBC1D16; TBC1D2; TBC1D22A; TBC1D23; TBC1D24; TBC1D25; TBC1D31; TBC1D5; TBC1D9; TBCD; TBCEL; TBKBP1; TBL1Y.
RORA is in a complex with TBL2; TBPL1; TBX15; TBX22; TBX5; TBXAS1; TBXT; TC2N; TCEAL4; TCEAL8; TCERG1L; TCF19; TCF20; TCF21; TCF3; TCF4; TCF7; TCHHL1; TCL1B; TCL6; TCN2; TCP11L1; TDH; TDO2; TDP1.
RORA is in a complex with TDRD1; TDRD10; TDRD3; TDRD6; TDRD9; TEAD1; TEC; TECR; TECTA; TEF; TEK; TEKT3; TENM1; TENM3; TENT4B; TENT5B; TES; TESK2; TESMIN; TEX10; TEX14; TEX15; TEX2; TEX261; TEX264.
RORA is in a complex with TF; TFAM; TFAP2B; TFAP2E; TFB1M; TFB2M; TFCP2; TFCP2L1; TFDP1; TFDP2; TFDP3; TFEC; TFF1; TFPT; TG; TGDS; TGFA; TGFB2; TGFBR2; TGIF2LX; TGIF2LY; TGM1; TGM2; TGM5; TGOLN2.
RORA is in a complex with THADA; THAP11; THAP12; THAP3; THAP6; THBS2; THBS3; THEM5; THNSL1; THOC2; THOC7; THOP1; THPO; THRA; THSD4; THUMPD1; THYN1; TIAM1; TIAM2; TIFA; TIFAB; TIGD1; TIGD3; TIGD7; TIMD4.
RORA is in a complex with TIMM10; TIMM10B; TIMM17B; TIMM23; TIMM8B; TIMP2; TIMP3; TIMP4; TINCR; TIPARP; TIPRL; TJP2; TKT; TKTL1; TLE1; TLL1; TLN1; TLN2; TLR1; TLR10; TLR2; TLR4; TLR5; TLR9; TM4SF1.
RORA is in a complex with TM4SF18; TM4SF19; TM4SF20; TM4SF4; TM4SF5; TM6SF1; TM9SF3; TM9SF4; TMA7; TMBIM1; TMC1; TMC6; TMC7; TMCC1; TMCC2; TMCO1; TMCO3; TMCO4; TMCO5A; TMCO6; TMED6; TMEFF1; TMEM100; TMEM102; TMEM106A.
RORA is in a complex with TMEM108; TMEM109; TMEM121B; TMEM123; TMEM125; TMEM126A; TMEM127; TMEM132B; TMEM132C; TMEM132D; TMEM132E; TMEM135; TMEM139; TMEM14B; TMEM18; TMEM185A; TMEM185B; TMEM200B; TMEM200C; TMEM207; TMEM208; TMEM225; TMEM237; TMEM255B; TMEM26.
RORA is in a complex with TMEM270; TMEM33; TMEM35A; TMEM41A; TMEM44; TMEM45B; TMEM47; TMEM50A; TMEM50B; TMEM51; TMEM59; TMEM64; TMEM67; TMEM68; TMEM71; TMEM79; TMEM9; TMEM98; TMEM9B; TMF1; TMOD1; TMOD2; TMOD4; TMPRSS11D; TMPRSS11E.
RORA is in a complex with TMPRSS13; TMPRSS3; TMPRSS4; TMPRSS5; TMPRSS6; TMTC1; TNC; TNFAIP2; TNFAIP3; TNFAIP8; TNFAIP8L3; TNFRSF10B; TNFRSF10C; TNFRSF10D; TNFRSF11A; TNFRSF11B; TNFRSF19; TNFRSF1A; TNFRSF21; TNFRSF6B; TNFRSF9; TNFSF10; TNFSF13; TNFSF14; TNFSF15.
RORA is in a complex with TNFSF4; TNFSF8; TNIK; TNIP1; TNKS; TNKS1BP1; TNNC1; TNNI1; TNNI3K; TNNT1; TNP1; TNP2; TNS1; TNS3; TNS4; TNXB; TOB1; TOE1; TOM1; TOM1L2; TOMM34; TOMM70; TOP2A; TOP2B; TOR1A.
RORA is in a complex with TOR1AIP2; TOR1B; TP53AIP1; TP53BP1; TP53BP2; TP53INP1; TP53TG3; TP63; TP73; TPCN1; TPD52; TPH2; TPK1; TPM1; TPM3; TPO; TPRKB; TPRX1; TPSAB1; TPSB2; TPSD1; TRA; TRADD; TRAF1; TRAF3IP2.
RORA is in a complex with TRAF3IP3; TRAF5; TRAK1; TRAM1; TRAM1L1; TRAP1; TRAPPC2B; TRAPPC2L; TRAPPC3L; TRAPPC4; TRAPPC6B; TRAT1; TRBC1; TRBV21-1; TRBV3-1; TRBV5-4; TRDMT1; TRDV2; TREH; TREM1; TREM2; TREML1; TREX1; TRGC1; TRGV9.
RORA is in a complex with TRHR; TRIB2; TRIM10; TRIM13; TRIM14; TRIM15; TRIM24; TRIM27; TRIM29; TRIM3; TRIM31; TRIM34; TRIM36; TRIM4; TRIM40; TRIM42; TRIM43; TRIM49; TRIM54; TRIM59; TRIM6; TRIM6-TRIM34; TRIM62; TRIM64; TRIM69.
RORA is in a complex with TRIM9; TRIO; TRIT1; TRMT10B; TRMT112; TRMT13; TRMU; TRNAU1AP; TRPA1; TRPC3; TRPC4AP; TRPC5; TRPC7; TRPM1; TRPM3; TRPM6; TRPM8; TRPV6; TRRAP; TSC1; TSC22D3; TSEN54; TSFM; TSGA13; TSHZ1.
RORA is in a complex with TSHZ3; TSKU; TSLP; TSN; TSNARE1; TSNAXIP1; TSPAN10; TSPAN11; TSPAN14; TSPAN16; TSPAN18; TSPAN3; TSPAN31; TSPAN5; TSPAN6; TSPAN8; TSPAN9; TSPYL1; TSPYL5; TSSK2; TTBK2; TTC13; TTC17; TTC3; TTC4.
RORA is in a complex with TTC5; TTC6; TTC8; TTC9B; TTF2; TTLL11; TTLL2; TTLL5; TTLL7; TTLL9; TTN; TTPA; TTR; TTTY12; TTTY6; TTTY8; TTYH2; TUB; TUBA3D; TUBB3; TUBB6; TUBE1; TUBGCP3; TUBGCP4; TULP4.
RORA is in a complex with TUT1; TUT4; TVP23B; TVP23C; TWIST1; TWIST2; TXK; TXLNB; TXN2; TXNDC11; TXNDC2; TXNDC5; TXNDC9; TXNIP; TXNL4B; TXNRD3; TYRP1; TYW1; U2AF1L4; U2AF2; UACA; UAP1; UBA1; UBASH3B; UBD.
RORA is in a complex with UBE2A; UBE2D1; UBE2D4; UBE2E3; UBE2G2; UBE2I; UBE2L3; UBE2L6; UBE2N; UBE2S; UBE2U; UBE2V1; UBE2W; UBE2Z; UBE3A; UBE3B; UBFD1; UBL3; UBL7; UBLCP1; UBOX5; UBQLN1; UBR3; UBR4; UBR5.
RORA is in a complex with UBXN10; UBXN11; UBXN6; UBXN7; UCHL3; UCK1; UCK2; UCN3; UCP1; UCP3; UEVLD; UGGT2; UGT1A1; UGT1A6; UGT1A8; UGT2A3; UGT2B28; UGT2B7; UGT3A1; UGT3A2; ULK3; UMOD; UNC119; UNC13A; UNC13B.
RORA is in a complex with UNC45B; UNC50; UNC5A; UNC93A; UNK; UPK1B; UPK3A; UPP2; UQCR11; UQCRB; UQCRQ; UROD; UROS; USF2; USH1C; USH2A; USP1; USP10; USP11; USP13; USP14; USP16; USP2; USP20; USP21.
RORA is in a complex with USP24; USP25; USP26; USP27X; USP32; USP33; USP34; USP35; USP39; USP43; USP44; USP45; USP48; USP50; USP53; USP54; USP9X; UTP14C; UTP15; UTP20; UTS2; UVRAG; VAMP3; VAMP4; VAMP5.
RORA is in a complex with VANGL1; VAPB; VAT1; VAV1; VCAN; VCL; VCX2; VCX3A; VCY; VCY1B; VDR; VEPH1; VEZF1; VIM; VLDLR; VMP1; VN1R1; VN1R3; VN1R4; VNN2; VPREB1; VPREB3; VPS13A; VPS13D; VPS16.
RORA is in a complex with VPS18; VPS26B; VPS35; VPS37A; VPS37B; VPS37C; VPS39; VPS41; VPS45; VPS4B; VPS54; VRK1; VRK2; VRK3; VSIG1; VSIG2; VSIG4; VSIG8; VSNL1; VSX2; VTN; VWA2; VWA5A; VWC2; VWF.
RORA is in a complex with WAC; WAPL; WASF1; WASF2; WASF3; WASHC2C; WASHC3; WBP11; WBP2NL; WDFY3; WDFY4; WDHD1; WDR1; WDR12; WDR17; WDR26; WDR27; WDR3; WDR31; WDR35; WDR44; WDR45; WDR55; WDR59; WDR5B.
RORA is in a complex with WDR6; WDR62; WDR64; WDR75; WDR76; WDR77; WDR87; WDTC1; WFDC1; WFDC10A; WFDC11; WFDC12; WFDC2; WFDC3; WFDC5; WFDC6; WFDC9; WFIKKN2; WFS1; WHRN; WIPF1; WIPI1; WIPI2; WNK1; WNK3.
RORA is in a complex with WNT1; WNT16; WNT6; WNT7A; WNT8B; WNT9B; WRAP73; WRNIP1; WSB1; WSB2; WT1; WT1-AS; WTAP; WWC1; WWC2; WWC3; WWP2; XAF1; XAGE3; XBP1; XG; XIAP; XIRP2; XK; XKR3.
RORA is in a complex with XKR4; XKR8; XKR9; XPC; XPNPEP1; XPNPEP2; XPO7; XRCC3; XRN1; XRN2; XRRA1; YAF2; YARS1; YEATS4; YES1; YIPF3; YIPF4; YIPF5; YIPF7; YPEL1; YTHDF3; YWHAE; YY1AP1; ZACN; ZAP70.
RORA is in a complex with ZBED2; ZBTB16; ZBTB18; ZBTB20; ZBTB21; ZBTB22; ZBTB24; ZBTB25; ZBTB33; ZBTB34; ZBTB38; ZBTB39; ZBTB4; ZBTB40; ZBTB44; ZBTB47; ZBTB49; ZBTB6; ZBTB7C; ZBTB8A; ZC3H10; ZC3H11A; ZC3H12B; ZC3H12C; ZC3H6.
RORA is in a complex with ZC3H8; ZCCHC12; ZCCHC14; ZCCHC17; ZCCHC2; ZCCHC8; ZCCHC9; ZCRB1; ZDHHC12; ZDHHC13; ZDHHC17; ZDHHC18; ZDHHC2; ZDHHC20; ZDHHC23; ZDHHC3; ZDHHC5; ZDHHC9; ZFAND1; ZFAND2A; ZFAND3; ZFAT; ZFHX2; ZFHX4; ZFP28.
RORA is in a complex with ZFP3; ZFP69B; ZFP90; ZFPL1; ZFPM2; ZFR; ZFX; ZFYVE19; ZFYVE26; ZFYVE27; ZFYVE9; ZG16; ZGPAT; ZHX3; ZIC1; ZIC4; ZIK1; ZIM2; ZKSCAN2; ZKSCAN4; ZKSCAN7; ZMAT1; ZMAT2; ZMAT5; ZMPSTE24.
RORA is in a complex with ZMYM4; ZMYM6; ZMYND11; ZMYND12; ZMYND8; ZNF100; ZNF106; ZNF112; ZNF117; ZNF124; ZNF133; ZNF140; ZNF142; ZNF146; ZNF148; ZNF154; ZNF155; ZNF160; ZNF17; ZNF174; ZNF177; ZNF18; ZNF180; ZNF182; ZNF184.
RORA is in a complex with ZNF185; ZNF19; ZNF197; ZNF20; ZNF202; ZNF215; ZNF217; ZNF219; ZNF221; ZNF224; ZNF227; ZNF229; ZNF23; ZNF230; ZNF235; ZNF236; ZNF257; ZNF263; ZNF264; ZNF271P; ZNF28; ZNF280A; ZNF280D; ZNF282; ZNF296.
RORA is in a complex with ZNF3; ZNF30; ZNF302; ZNF304; ZNF311; ZNF319; ZNF322; ZNF322P1; ZNF337; ZNF33A; ZNF345; ZNF350; ZNF365; ZNF382; ZNF383; ZNF384; ZNF385B; ZNF395; ZNF397; ZNF404; ZNF407; ZNF41; ZNF415; ZNF418; ZNF419.
RORA is in a complex with ZNF43; ZNF431; ZNF436; ZNF438; ZNF439; ZNF440; ZNF445; ZNF446; ZNF45; ZNF451; ZNF462; ZNF473; ZNF479; ZNF48; ZNF500; ZNF501; ZNF507; ZNF510; ZNF512; ZNF513; ZNF526; ZNF536; ZNF542P; ZNF547; ZNF548.
RORA is in a complex with ZNF555; ZNF557; ZNF558; ZNF572; ZNF574; ZNF575; ZNF576; ZNF577; ZNF579; ZNF582; ZNF584; ZNF585B; ZNF587; ZNF597; ZNF607; ZNF609; ZNF610; ZNF613; ZNF614; ZNF615; ZNF618; ZNF621; ZNF622; ZNF624; ZNF630.
RORA is in a complex with ZNF638; ZNF646; ZNF648; ZNF655; ZNF658; ZNF658B; ZNF660; ZNF662; ZNF664; ZNF667; ZNF670; ZNF672; ZNF674; ZNF687; ZNF689; ZNF691; ZNF697; ZNF70; ZNF701; ZNF702P; ZNF703; ZNF706; ZNF71; ZNF713; ZNF721.
RORA is in a complex with ZNF75A; ZNF75D; ZNF79; ZNF80; ZNF823; ZNF83; ZNF84; ZNF875; ZNF93; ZNFX1; ZNG1A; ZNG1B; ZNG1C; ZNG1E; ZNHIT2; ZNRF2; ZNRF3; ZP1; ZP4; ZPBP; ZPR1; ZRANB1; ZRANB3; ZRSR2; ZSCAN12.
RORA is in a complex with ZSCAN18; ZSCAN20; ZSCAN22; ZSCAN25; ZSCAN26; ZSCAN29; ZSCAN31; ZSCAN32; ZSCAN4; ZSCAN5A; ZSWIM2; ZSWIM5; ZSWIM6; ZW10; ZXDA; ZYG11A; ZYG11B; ZZEF1; ZZZ3.